Transport reactions in Escherichia coli (part 4 of 9)
Subsystem of Kim2021 - Development of a Genome-Scale Metabolic Model and Phenome Analysis of the Probiotic Escherichia coli Strain Nissle 1917 (BioModels BIOMD0000001062), a genome-scale metabolic model of Escherichia coli. It holds 924 reactions and 476 genes.
The model assigns no subsystems; reactions are grouped by the KEGG pathway of their KEGG reaction, so a group may be only a fragment of its pathway.

reaction | equation | compartment | EC | gene rule | PMID
PEAMNtex: Phenethylamine transport via diffusion (extracellular to periplasm) | Phenethylamine [extracellular space] <-> Phenethylamine [periplasm] | several | - | phoE [ECOLIN_RS01820] or ompF [ECOLIN_RS04920] or ompN [ECOLIN_RS08090] or ompC [ECOLIN_RS12935] | -
PACALDtex: Phenethylacetaldehyde transport via diffusion (extracellular to periplasm) | Phenylacetaldehyde [extracellular space] <-> Phenylacetaldehyde [periplasm] | several | - | phoE [ECOLIN_RS01820] or ompF [ECOLIN_RS04920] or ompN [ECOLIN_RS08090] or ompC [ECOLIN_RS12935] | -
PACALDt2rpp: Phenylacetaldehyde reversible transport via proton symport (periplasm) | Phenylacetaldehyde [periplasm] + H+ [periplasm] <-> Phenylacetaldehyde [cytosol] + H+ [cytosol] | several | - | - | -
ACGAL1Ptex: N-acetyl-D-galactosamine 1-phosphate transport via diffusion (extracellular to periplasm) | N-Acetyl-D-galactosamine 1-phosphate [extracellular space] <-> N-Acetyl-D-galactosamine 1-phosphate [periplasm] | several | - | phoE [ECOLIN_RS01820] or ompF [ECOLIN_RS04920] or ompN [ECOLIN_RS08090] or ompC [ECOLIN_RS12935] | -
ACGALtex: N-acetyl-D-galactosamine transport via diffusion (extracellular to periplasm) | N-Acetyl-D-galactosamine [extracellular space] <-> N-Acetyl-D-galactosamine [periplasm] | several | - | phoE [ECOLIN_RS01820] or ompF [ECOLIN_RS04920] or ompN [ECOLIN_RS08090] or ompC [ECOLIN_RS12935] | -
ACGALptspp: N-Acetyl-D-galactosamine transport via PEP:Pyr PTS  (periplasm) | N-Acetyl-D-galactosamine [periplasm] + Phosphoenolpyruvate [cytosol] -> N Acetyl D galactosamine 6 phosphate [cytosol] + Pyruvate [cytosol] | several | - | C_RS18450 [ECOLIN_RS18030] and C_RS18455 [ECOLIN_RS18035] and C_RS18460 [ECOLIN_RS18040] and C_RS18465 [ECOLIN_RS18045] and C_RS18470 [ECOLIN_RS18050] | -
GLCUR1Ptex: D-glucuronate 1-phosphate transport via diffusion (extracellular to periplasm) | D-Glucuronate 1-phosphate [extracellular space] <-> D-Glucuronate 1-phosphate [periplasm] | several | - | phoE [ECOLIN_RS01820] or ompF [ECOLIN_RS04920] or ompN [ECOLIN_RS08090] or ompC [ECOLIN_RS12935] | -
UDPGLCURtex: UDP-D-glucuronate transport via diffusion (extracellular to periplasm) | UDP-D-glucuronate [extracellular space] <-> UDP-D-glucuronate [periplasm] | several | - | phoE [ECOLIN_RS01820] or ompF [ECOLIN_RS04920] or ompN [ECOLIN_RS08090] or ompC [ECOLIN_RS12935] | -
ISETACtex: Isethionate transport via diffusion (extracellular to periplasm) | Isethionic acid [extracellular space] <-> Isethionic acid [periplasm] | several | - | phoE [ECOLIN_RS01820] or ompF [ECOLIN_RS04920] or ompN [ECOLIN_RS08090] or ompC [ECOLIN_RS12935] | -
ISETACabcpp: Isethionate transport via ABC system (periplasm) | Isethionic acid [periplasm] + ATP [cytosol] + H2O [cytosol] -> ADP [cytosol] + H+ [cytosol] + Isethionic acid [cytosol] + Phosphate [cytosol] | several | - | (tauA [ECOLIN_RS02255] and tauB [ECOLIN_RS02260] and tauC [ECOLIN_RS02265]) or (ssuB [ECOLIN_RS27195] and ssuC [ECOLIN_RS04945] and ssuA [ECOLIN_RS04955]) | -
UDPGtex: UDPglucose transport via diffusion (extracellular to periplasm) | UDPglucose [extracellular space] <-> UDPglucose [periplasm] | several | - | phoE [ECOLIN_RS01820] or ompF [ECOLIN_RS04920] or ompN [ECOLIN_RS08090] or ompC [ECOLIN_RS12935] | -
UDPGALtex: UDPgalactose transport via diffusion (extracellular to periplasm) | UDPgalactose [extracellular space] <-> UDPgalactose [periplasm] | several | - | ompF [ECOLIN_RS04920] or ompN [ECOLIN_RS08090] or ompC [ECOLIN_RS12935] or phoE [ECOLIN_RS01820] | -
ACGAM1Ptex: N-acetyl-D-glucosamine 1-phosphate transport via diffusion (extracellular to periplasm) | N-Acetyl-D-glucosamine 1-phosphate [extracellular space] <-> N-Acetyl-D-glucosamine 1-phosphate [periplasm] | several | - | phoE [ECOLIN_RS01820] or ompF [ECOLIN_RS04920] or ompN [ECOLIN_RS08090] or ompC [ECOLIN_RS12935] | -
UACGAMtex: UDP-N-acetyl-D-glucosamine transport via diffusion (extracellular to periplasm) | UDP-N-acetyl-D-glucosamine [extracellular space] <-> UDP-N-acetyl-D-glucosamine [periplasm] | several | - | phoE [ECOLIN_RS01820] or ompF [ECOLIN_RS04920] or ompN [ECOLIN_RS08090] or ompC [ECOLIN_RS12935] | -
UDPACGALtex: UDP-N-acetyl-D-galactosamine transport via diffusion (extracellular to periplasm) | UDP-N-acetyl-D-galactosamine [extracellular space] <-> UDP-N-acetyl-D-galactosamine [periplasm] | several | - | phoE [ECOLIN_RS01820] or ompF [ECOLIN_RS04920] or ompN [ECOLIN_RS08090] or ompC [ECOLIN_RS12935] | -
CYANtex: Cyanide transport via diffusion (extracellular to periplasm) | Hydrogen cyanide [extracellular space] <-> Hydrogen cyanide [periplasm] | several | - | phoE [ECOLIN_RS01820] or ompF [ECOLIN_RS04920] or ompN [ECOLIN_RS08090] or ompC [ECOLIN_RS12935] | -
SO3tex: Sulfite transport via diffusion (extracellular to periplasm) | Sulfite [extracellular space] <-> Sulfite [periplasm] | several | - | phoE [ECOLIN_RS01820] or ompF [ECOLIN_RS04920] or ompN [ECOLIN_RS08090] or ompC [ECOLIN_RS12935] | -
TCYNTtex: Thiocyanate transport via diffusion (extracellular to periplasm) | Thiocyanate [extracellular space] <-> Thiocyanate [periplasm] | several | - | phoE [ECOLIN_RS01820] or ompF [ECOLIN_RS04920] or ompN [ECOLIN_RS08090] or ompC [ECOLIN_RS12935] | -
METSOX1tex: L-methionine S-oxide diffusion (extracellular) | L-Methionine Sulfoxide [extracellular space] <-> L-Methionine Sulfoxide [periplasm] | several | - | phoE [ECOLIN_RS01820] or ompF [ECOLIN_RS04920] or ompN [ECOLIN_RS08090] or ompC [ECOLIN_RS12935] | -
METSOX1abcpp: L-methionine S-oxide transport via ABC system (periplasm) | L-Methionine Sulfoxide [periplasm] + ATP [cytosol] + H2O [cytosol] -> L-Methionine Sulfoxide [cytosol] + ADP [cytosol] + H+ [cytosol] + Phosphate [cytosol] | several | - | - | -
METSOX2tex: L-methionine R-oxide diffusion (extracellular) | L-methionine-R-sulfoxide [extracellular space] <-> L-methionine-R-sulfoxide [periplasm] | several | - | phoE [ECOLIN_RS01820] or ompF [ECOLIN_RS04920] or ompN [ECOLIN_RS08090] or ompC [ECOLIN_RS12935] | -
METSOX2abcpp: L-methionine R-oxide transport via ABC system (periplasm) | L-methionine-R-sulfoxide [periplasm] + ATP [cytosol] + H2O [cytosol] -> L-methionine-R-sulfoxide [cytosol] + ADP [cytosol] + H+ [cytosol] + Phosphate [cytosol] | several | - | - | -
3UMPtex: 3UMP transport via diffusion (extracellular to periplasm) | 3 UMP [extracellular space] <-> 3 UMP [periplasm] | several | - | phoE [ECOLIN_RS01820] or ompF [ECOLIN_RS04920] or ompN [ECOLIN_RS08090] or ompC [ECOLIN_RS12935] | -
MSO3tex: Methanesulfonate transport via diffusion (extracellular to periplasm) | Methanesulfonate [extracellular space] <-> Methanesulfonate [periplasm] | several | - | phoE [ECOLIN_RS01820] or ompF [ECOLIN_RS04920] or ompN [ECOLIN_RS08090] or ompC [ECOLIN_RS12935] | -
MSO3abcpp: Methanesulfonate transport via ABC system (periplasm) | Methanesulfonate [periplasm] + ATP [cytosol] + H2O [cytosol] -> Methanesulfonate [cytosol] + ADP [cytosol] + H+ [cytosol] + Phosphate [cytosol] | several | - | ssuB [ECOLIN_RS27195] and ssuA [ECOLIN_RS04955] and ssuC [ECOLIN_RS04945] | -
3GMPtex: 3GMP transport via diffusion (extracellular to periplasm) | Guanosine 3 phosphate [extracellular space] <-> Guanosine 3 phosphate [periplasm] | several | - | phoE [ECOLIN_RS01820] or ompF [ECOLIN_RS04920] or ompN [ECOLIN_RS08090] or ompC [ECOLIN_RS12935] | -
AGM3Pt2pp: GlcNAc-anhMurNAc tripeptide transport in via proton symport (periplasm) | N-Acetyl-D-glucosamine(anhydrous)N-Acetylmuramyl-tripeptide [periplasm] + H+ [periplasm] -> N-Acetyl-D-glucosamine(anhydrous)N-Acetylmuramyl-tripeptide [cytosol] + H+ [cytosol] | several | - | ampG [ECOLIN_RS02600] | -
SO4tex: Sulfate transport via diffusion (extracellular to periplasm) | Sulfate [extracellular space] <-> Sulfate [periplasm] | several | - | phoE [ECOLIN_RS01820] or ompF [ECOLIN_RS04920] or ompN [ECOLIN_RS08090] or ompC [ECOLIN_RS12935] | -
SULabcpp: Sulfate transport via ABC system (periplasm) | Sulfate [periplasm] + ATP [cytosol] + H2O [cytosol] -> ADP [cytosol] + H+ [cytosol] + Phosphate [cytosol] + Sulfate [cytosol] | several | 3.6.3.25 | (cysW [ECOLIN_RS13910] and cysU [ECOLIN_RS13915] and cysA [ECOLIN_RS13905] and cysP [ECOLIN_RS13920]) or (modB [ECOLIN_RS04070] and modC [ECOLIN_RS04075] and modA [ECOLIN_RS04065]) or (cysA [ECOLIN_RS13905] and cysW [ECOLIN_RS13910] and cysU [ECOLIN_RS13915] and sbp [ECOLIN_RS22565]) | -
SO4t2pp: Sulfate transport in via proton symport (periplasm to cytoplasm) | H+ [periplasm] + Sulfate [periplasm] -> H+ [cytosol] + Sulfate [cytosol] | several | - | cysZ [ECOLIN_RS13865] | -
AGM4Pt2pp: GlcNAc-anhMurNAc tetrapeptide transport in via proton symport (periplasm) | N-Acetyl-D-glucosamine(anhydrous)N-Acetylmuramyl-tetrapeptide [periplasm] + H+ [periplasm] -> N-Acetyl-D-glucosamine(anhydrous)N-Acetylmuramyl-tetrapeptide [cytosol] + H+ [cytosol] | several | - | ampG [ECOLIN_RS02600] | -
DOPAtex: Dopamine transport via diffusion (extracellular to periplasm) | Dopamine [extracellular space] <-> Dopamine [periplasm] | several | - | phoE [ECOLIN_RS01820] or ompF [ECOLIN_RS04920] or ompN [ECOLIN_RS08090] or ompC [ECOLIN_RS12935] | -
4HOXPACDtex: 4-hydroxyphenylacetaldehyde transport via diffusion (extracellular to periplasm) | 4-Hydroxyphenylacetaldehyde [extracellular space] <-> 4-Hydroxyphenylacetaldehyde [periplasm] | several | - | phoE [ECOLIN_RS01820] or ompF [ECOLIN_RS04920] or ompN [ECOLIN_RS08090] or ompC [ECOLIN_RS12935] | -
SPMDtex: Spermidine transport via diffusion (extracellular to periplasm) | Spermidine [extracellular space] <-> Spermidine [periplasm] | several | - | ompC [ECOLIN_RS12935] or phoE [ECOLIN_RS01820] or ompF [ECOLIN_RS04920] or ompN [ECOLIN_RS08090] | -
G3PStex: Glycerophosphserine transport via diffusion (extracellular to periplasm) | Glycerophosphoserine [extracellular space] <-> Glycerophosphoserine [periplasm] | several | - | phoE [ECOLIN_RS01820] or ompF [ECOLIN_RS04920] or ompN [ECOLIN_RS08090] or ompC [ECOLIN_RS12935] | -
G3PSabcpp: Sn-glycerol-3-phosphoserine transport via ABC system (periplasm) | ATP [cytosol] + Glycerophosphoserine [periplasm] + H2O [cytosol] -> Glycerophosphoserine [cytosol] + ADP [cytosol] + H+ [cytosol] + Phosphate [cytosol] | several | - | ugpC [ECOLIN_RS19730] and ugpE [ECOLIN_RS19735] and ugpB [ECOLIN_RS19745] and ugpA [ECOLIN_RS19740] | -
SUCRtex: Sucrose transport transport via diffusion (extracellular to periplasm) | Sucrose [extracellular space] <-> Sucrose [periplasm] | several | - | phoE [ECOLIN_RS01820] or ompF [ECOLIN_RS04920] or ompN [ECOLIN_RS08090] or ompC [ECOLIN_RS12935] | -
SUCptspp: Sucrose transport via PEP:Pyr  (periplasm) | Sucrose [periplasm] + Phosphoenolpyruvate [cytosol] -> Sucrose 6-phosphate [cytosol] + Pyruvate [cytosol] | several | - | crr [ECOLIN_RS13885] and ptsH [ECOLIN_RS13875] and ptsI [ECOLIN_RS13880] and murP [ECOLIN_RS13935] | -
AGt3: Silver transport out via proton antiport | Silver [cytosol] + H+ [extracellular space] -> Silver [extracellular space] + H+ [cytosol] | several | - | cusC [ECOLIN_RS03130] and cusB [ECOLIN_RS03140] and cusF [ECOLIN_RS03135] and cusA [ECOLIN_RS03145] | -
GLYC2Ptex: Glycerol-2-phosphate transport via diffusion (extracellular to periplasm) | Glycerol 2-phosphate [extracellular space] <-> Glycerol 2-phosphate [periplasm] | several | - | phoE [ECOLIN_RS01820] or ompF [ECOLIN_RS04920] or ompN [ECOLIN_RS08090] or ompC [ECOLIN_RS12935] | -
GLYC2Pabcpp: Sn-Glycerol 2-phosphate transport via ABC system (periplasm) | ATP [cytosol] + Glycerol 2-phosphate [periplasm] + H2O [cytosol] -> ADP [cytosol] + Glycerol 2-phosphate [cytosol] + H+ [cytosol] + Phosphate [cytosol] | several | - | ugpC [ECOLIN_RS19730] and ugpB [ECOLIN_RS19745] and ugpE [ECOLIN_RS19735] and ugpA [ECOLIN_RS19740] | -
PSERtex: Phospho-L-serine transport via diffusion (extracellular to periplasm) | O-Phospho-L-serine [extracellular space] <-> O-Phospho-L-serine [periplasm] | several | - | phoE [ECOLIN_RS01820] or ompF [ECOLIN_RS04920] or ompN [ECOLIN_RS08090] or ompC [ECOLIN_RS12935] | -
TARTRtex: Tartrate transport via diffusion (extracellular to periplasm) | L-tartrate [extracellular space] <-> L-tartrate [periplasm] | several | - | phoE [ECOLIN_RS01820] or ompF [ECOLIN_RS04920] or ompN [ECOLIN_RS08090] or ompC [ECOLIN_RS12935] | -
R5Ptex: Ribose 5-phosphate transport via diffusion (extracellular to periplasm) | Alpha-D-Ribose 5-phosphate [extracellular space] <-> Alpha-D-Ribose 5-phosphate [periplasm] | several | - | phoE [ECOLIN_RS01820] or ompF [ECOLIN_RS04920] or ompN [ECOLIN_RS08090] or ompC [ECOLIN_RS12935] | -
THRPtex: Phospho-L-threonine transport via diffusion (extracellular to periplasm) | L-Threonine O-3-phosphate [extracellular space] <-> L-Threonine O-3-phosphate [periplasm] | several | - | phoE [ECOLIN_RS01820] or ompF [ECOLIN_RS04920] or ompN [ECOLIN_RS08090] or ompC [ECOLIN_RS12935] | -
TYRPtex: Phopho-L-tyrosine transport via diffusion (extracellular to periplasm) | Phosphotyrosine [extracellular space] <-> Phosphotyrosine [periplasm] | several | - | phoE [ECOLIN_RS01820] or ompF [ECOLIN_RS04920] or ompN [ECOLIN_RS08090] or ompC [ECOLIN_RS12935] | -
TAURtex: Taurine transport via diffusion (extracellular to periplasm) | Taurine [extracellular space] <-> Taurine [periplasm] | several | - | phoE [ECOLIN_RS01820] or ompF [ECOLIN_RS04920] or ompN [ECOLIN_RS08090] or ompC [ECOLIN_RS12935] | -
TAURabcpp: Taurine transport via ABC system (periplasm) | Taurine [periplasm] + ATP [cytosol] + H2O [cytosol] -> ADP [cytosol] + H+ [cytosol] + Phosphate [cytosol] + Taurine [cytosol] | several | 3.6.3.36 | tauA [ECOLIN_RS02255] and tauC [ECOLIN_RS02265] and tauB [ECOLIN_RS02260] | -
THRtex: L-threonine transport via diffusion (extracellular to periplasm) | L-Threonine [extracellular space] <-> L-Threonine [periplasm] | several | - | phoE [ECOLIN_RS01820] or ompF [ECOLIN_RS04920] or ompN [ECOLIN_RS08090] or ompC [ECOLIN_RS12935] | -
THRabcpp: L-threonine transport via ABC system (periplasm) | L-Threonine [periplasm] + ATP [cytosol] + H2O [cytosol] -> ADP [cytosol] + H+ [cytosol] + Phosphate [cytosol] + L-Threonine [cytosol] | several | - | livM [ECOLIN_RS19765] and livG [ECOLIN_RS19760] and livJ [ECOLIN_RS19790] and livH [ECOLIN_RS19770] and livF [ECOLIN_RS19755] | -
THRt2pp: L-threonine efflux transport via proton antiport (periplasm) | H+ [periplasm] + L-Threonine [cytosol] -> H+ [cytosol] + L-Threonine [periplasm] | several | - | rhtA [ECOLIN_RS04335] or rhtC [ECOLIN_RS21940] | -
THRt4pp: L-threonine  via sodium symport (periplasm) | Sodium [periplasm] + L-Threonine [periplasm] -> Sodium [cytosol] + L-Threonine [cytosol] | several | - | sstT [ECOLIN_RS17815] | -
THRt2rpp: L-threonine reversible transport via proton symport (periplasm) | H+ [periplasm] + L-Threonine [periplasm] -> H+ [cytosol] + L-Threonine [cytosol] | several | - | tdcC [ECOLIN_RS17935] | -
CPGNUtpp: Coprogen unloaded secretion | Coprogen unloaded (no Fe(III)) [cytosol] + H+ [periplasm] -> Coprogen unloaded (no Fe(III)) [periplasm] + H+ [cytosol] | several | - | - | -
CPGNUtex: Coprogen unloaded secretion (extracellular) | Coprogen unloaded (no Fe(III)) [periplasm] + H+ [periplasm] -> Coprogen unloaded (no Fe(III)) [extracellular space] + H+ [cytosol] | several | - | - | -
THMDtex: Thymidine transport via diffusion (extracellular to periplasm) | Thymidine [extracellular space] <-> Thymidine [periplasm] | several | - | phoE [ECOLIN_RS01820] or ompF [ECOLIN_RS04920] or ompN [ECOLIN_RS08090] or ompC [ECOLIN_RS12935] | -
THMDt2pp_copy1: Thymidine transport in via proton symport (periplasm) | Thymidine [periplasm] + H+ [periplasm] -> H+ [cytosol] + Thymidine [cytosol] | several | - | nupG [ECOLIN_RS16485] or nupC [ECOLIN_RS13760] | -
THMDt2pp_copy2: Thymidine transport in via proton symport (periplasm) | H+ [periplasm] + Thymidine [periplasm] <-> H+ [cytosol] + Thymidine [cytosol] | several | - | xapB [ECOLIN_RS13825] | -
CPGNabcpp: Coprogen transport via ABC system (periplasm) | Coprogen [periplasm] + ATP [cytosol] + H2O [cytosol] -> ADP [cytosol] + Coprogen [cytosol] + H+ [cytosol] + Phosphate [cytosol] | several | - | fhuC [ECOLIN_RS00845] and fhuB [ECOLIN_RS00855] and fhuD [ECOLIN_RS00850] | -
ACGAtex: N-Acetyl-D-glucosamine transport via diffusion (extracellular to periplasm) | N-Acetyl-D-glucosamine [extracellular space] <-> N-Acetyl-D-glucosamine [periplasm] | several | - | phoE [ECOLIN_RS01820] or ompF [ECOLIN_RS04920] or ompN [ECOLIN_RS08090] or ompC [ECOLIN_RS12935] | -
ACGAptspp: N-Acetyl-D-glucosamine transport via PEP:Pyr PTS  (periplasm) | N-Acetyl-D-glucosamine [periplasm] + Phosphoenolpyruvate [cytosol] -> N-Acetyl-D-glucosamine 6-phosphate [cytosol] + Pyruvate [cytosol] | several | - | (ptsI [ECOLIN_RS13880] and crr [ECOLIN_RS13885] and ptsH [ECOLIN_RS13875] and ptsG [ECOLIN_RS06355]) or (ptsH [ECOLIN_RS13875] and ptsI [ECOLIN_RS13880] and nagE [ECOLIN_RS03625]) | -
DDCAtexi: Fatty acid (dodecanoate) transport via facilitated irreversible diffusion (extracellular to periplasm) | Dodecanoate (n-C12:0) [extracellular space] -> Dodecanoate (n-C12:0) [periplasm] | several | - | fadL [ECOLIN_RS13565] | -
FACOAL120t2pp: Fatty-acid-CoA ligase (dodecanoate transport via vectoral Co-A coupling) | ATP [cytosol] + CoA [cytosol] + Dodecanoate (n-C12:0) [periplasm] + H+ [periplasm] -> AMP [cytosol] + Dodecanoyl-CoA (n-C12:0CoA) [cytosol] + H+ [cytosol] + Diphosphate [cytosol] | several | - | fadK [ECOLIN_RS09505] or fadD [ECOLIN_RS10040] | -
DDCAt2pp: Dodecanoate transport via proton symport | Dodecanoate (n-C12:0) [periplasm] + H+ [periplasm] -> Dodecanoate (n-C12:0) [cytosol] + H+ [cytosol] | several | - | C_RS13715 [ECOLIN_RS13575] | -
TTDCAtexi: Tetradecanoate transport via facilitated irreversible diffusion (extracellular to periplasm) | Tetradecanoate (n-C14:0) [extracellular space] -> Tetradecanoate (n-C14:0) [periplasm] | several | - | fadL [ECOLIN_RS13565] | -
FACOAL140t2pp: Fatty-acid-CoA ligase (tetradecanoate transport via vectoral Co-A coupling) | ATP [cytosol] + CoA [cytosol] + H+ [periplasm] + Tetradecanoate (n-C14:0) [periplasm] -> AMP [cytosol] + H+ [cytosol] + Diphosphate [cytosol] + Tetradecanoyl-CoA (n-C14:0CoA) [cytosol] | several | - | fadK [ECOLIN_RS09505] or fadD [ECOLIN_RS10040] | -
TTDCAt2pp: Tetradecanoate transport via proton symport | H+ [periplasm] + Tetradecanoate (n-C14:0) [periplasm] -> H+ [cytosol] + Tetradecanoate (n-C14:0) [cytosol] | several | - | C_RS13715 [ECOLIN_RS13575] | -
HDCAtexi: Hexadecanoate transport via facilitated irreversible diffusion (extracellular to periplasm) | Hexadecanoate (n-C16:0) [extracellular space] -> Hexadecanoate (n-C16:0) [periplasm] | several | - | fadL [ECOLIN_RS13565] | -
FACOAL160t2pp: Fatty-acid-CoA ligase (hexadecanoate transport via vectoral Co-A coupling) | Hexadecanoate (n-C16:0) [periplasm] + ATP [cytosol] + CoA [cytosol] + H+ [periplasm] -> Palmitoyl-CoA (n-C16:0CoA) [cytosol] + AMP [cytosol] + H+ [cytosol] + Diphosphate [cytosol] | several | - | fadK [ECOLIN_RS09505] or fadD [ECOLIN_RS10040] | -
HDCAt2pp: Hexadecanoate transport via proton symport | H+ [periplasm] + Hexadecanoate (n-C16:0) [periplasm] -> H+ [cytosol] + Hexadecanoate (n-C16:0) [cytosol] | several | - | fadL [ECOLIN_RS13565] | -
METDtex: D-methionine transport via diffusion (extracellular to periplasm) | D-Methionine [extracellular space] <-> D-Methionine [periplasm] | several | - | phoE [ECOLIN_RS01820] or ompF [ECOLIN_RS04920] or ompN [ECOLIN_RS08090] or ompC [ECOLIN_RS12935] | -
METDabcpp: D-methionine transport via ABC system (periplasm) | ATP [cytosol] + H2O [cytosol] + D-Methionine [periplasm] -> D-Methionine [cytosol] + ADP [cytosol] + H+ [cytosol] + Phosphate [cytosol] | several | - | metI [ECOLIN_RS01090] and metN [ECOLIN_RS01095] and metQ [ECOLIN_RS01085] | -
NAt3_1p5pp: Sodium proton antiporter (H:NA is 1.5) (periplasm) | 3 H+ [periplasm] + 2 Sodium [cytosol] -> 3 H+ [cytosol] + 2 Sodium [periplasm] | several | - | nhaB [ECOLIN_RS07170] | -
NAt3_2pp: Sodium proton antiporter (H:NA is 2) (periplasm) | 2 H+ [periplasm] + Sodium [cytosol] -> 2 H+ [cytosol] + Sodium [periplasm] | several | - | nhaA [ECOLIN_RS00105] | -
NH4tpp: Ammonia reversible transport (periplasm) | Ammonium [periplasm] <-> Ammonium [cytosol] | several | - | amtB [ECOLIN_RS02700] (can also be spontaneous) | -
METtex: L-methionine transport via diffusion (extracellular to periplasm) | L-Methionine [extracellular space] <-> L-Methionine [periplasm] | several | - | phoE [ECOLIN_RS01820] or ompF [ECOLIN_RS04920] or ompN [ECOLIN_RS08090] or ompC [ECOLIN_RS12935] | -
METabcpp: L-methionine transport via ABC system (periplasm) | L-Methionine [periplasm] + ATP [cytosol] + H2O [cytosol] -> ADP [cytosol] + H+ [cytosol] + L-Methionine [cytosol] + Phosphate [cytosol] | several | - | metI [ECOLIN_RS01090] and metQ [ECOLIN_RS01085] and metN [ECOLIN_RS01095] | -
METt3pp: L-methionine tranport out via proton antiport (periplasm) | H+ [periplasm] + L-Methionine [cytosol] -> H+ [cytosol] + L-Methionine [periplasm] | several | - | leuE [ECOLIN_RS10020] or yjeH [ECOLIN_RS24055] | -
PIuabcpp: Phosphate transport via ABC system (uptake, periplasm) | ATP [cytosol] + H2O [cytosol] + Phosphate [periplasm] -> ADP [cytosol] + H+ [cytosol] + 2 Phosphate [cytosol] | several | 3.6.3.27 | pstB [ECOLIN_RS21435] and pstC [ECOLIN_RS21445] and pstS [ECOLIN_RS21450] and pstA [ECOLIN_RS21440] | -
MNLtex: Mannitol transport via diffusion (extracellular to periplasm) | D-Mannitol [extracellular space] <-> D-Mannitol [periplasm] | several | - | ompN [ECOLIN_RS08090] or ompC [ECOLIN_RS12935] or phoE [ECOLIN_RS01820] or ompF [ECOLIN_RS04920] | -
MNLptspp: Mannitol transport via PEP:Pyr PTS (periplasm) | D-Mannitol [periplasm] + Phosphoenolpyruvate [cytosol] -> D-Mannitol 1-phosphate [cytosol] + Pyruvate [cytosol] | several | - | (ptsH [ECOLIN_RS13875] and mtlA [ECOLIN_RS20535] and ptsI [ECOLIN_RS13880]) or (ptsH [ECOLIN_RS13875] and cmtB [ECOLIN_RS16320] and cmtA [ECOLIN_RS16315] and ptsI [ECOLIN_RS13880]) or (ptsH [ECOLIN_RS13875] and srlB [ECOLIN_RS15085] and srlA [ECOLIN_RS15075] and srlE [ECOLIN_RS15080] and ptsI [ECOLIN_RS13880]) | -
OCDCAtexi: Octadecanoate transport via facilitated irreversible diffusion (extracellular to periplasm) | Octadecanoate (n-C18:0) [extracellular space] -> Octadecanoate (n-C18:0) [periplasm] | several | - | fadL [ECOLIN_RS13565] | -
FACOAL180t2pp: Fatty-acid-CoA ligase (octadecanoate transport via vectoral Co-A coupling) | Octadecanoate (n-C18:0) [periplasm] + ATP [cytosol] + CoA [cytosol] + H+ [periplasm] -> Stearoyl-CoA (n-C18:0CoA) [cytosol] + AMP [cytosol] + H+ [cytosol] + Diphosphate [cytosol] | several | - | fadK [ECOLIN_RS09505] or fadD [ECOLIN_RS10040] | -
OCDCAt2pp: Octadecanoate transport via proton symport | H+ [periplasm] + Octadecanoate (n-C18:0) [periplasm] -> H+ [cytosol] + Octadecanoate (n-C18:0) [cytosol] | several | - | C_RS13710 [ECOLIN_RS13570] | -
OCDCEAtexi: Octadecenoate (n-C18:1) transport via facilitated irreversible diffusion (extracellular to periplasm) | Octadecenoate (n-C18:1) [extracellular space] -> Octadecenoate (n-C18:1) [periplasm] | several | - | fadL [ECOLIN_RS13565] | -
FACOAL181t2pp: Fatty-acid-CoA ligase (octadecenoate transport via vectoral Co-A coupling) | ATP [cytosol] + CoA [cytosol] + H+ [periplasm] + Octadecenoate (n-C18:1) [periplasm] -> AMP [cytosol] + H+ [cytosol] + Octadecenoyl-CoA (n-C18:1CoA) [cytosol] + Diphosphate [cytosol] | several | - | fadD [ECOLIN_RS10040] or fadK [ECOLIN_RS09505] | -
OCDCEAt2pp: Octadecenoate transport via proton symport | H+ [periplasm] + Octadecenoate (n-C18:1) [periplasm] -> H+ [cytosol] + Octadecenoate (n-C18:1) [cytosol] | several | - | C_RS13710 [ECOLIN_RS13570] | -
G6Ptex: Glucose 6-phosphate transport via diffusion (extracellular to periplasm) | D-Glucose 6-phosphate [extracellular space] <-> D-Glucose 6-phosphate [periplasm] | several | - | phoE [ECOLIN_RS01820] or ompF [ECOLIN_RS04920] or ompN [ECOLIN_RS08090] or ompC [ECOLIN_RS12935] | -
G6Pt6_2pp: Glucose-6-phosphate transport via phosphate antiport (periplasm) | D-Glucose 6-phosphate [periplasm] + 2 Phosphate [cytosol] -> D-Glucose 6-phosphate [cytosol] + 2 Phosphate [periplasm] | several | - | uhpT [ECOLIN_RS21145] | -
NAtex: Sodium transport via diffusion (extracellular to periplasm) | Sodium [extracellular space] <-> Sodium [periplasm] | several | - | phoE [ECOLIN_RS01820] or ompF [ECOLIN_RS04920] or ompN [ECOLIN_RS08090] or ompC [ECOLIN_RS12935] | -
MOBDtex: Molybdate transport via diffusion (extracellular to periplasm) | Molybdate [extracellular space] <-> Molybdate [periplasm] | several | - | phoE [ECOLIN_RS01820] or ompF [ECOLIN_RS04920] or ompN [ECOLIN_RS08090] or ompC [ECOLIN_RS12935] | -
MOBDabcpp: Molybdate transport via ABC system (periplasm) | Molybdate [periplasm] + ATP [cytosol] + H2O [cytosol] -> Molybdate [cytosol] + ADP [cytosol] + H+ [cytosol] + Phosphate [cytosol] | several | 3.6.3.29 | (modB [ECOLIN_RS04070] and modC [ECOLIN_RS04075] and modA [ECOLIN_RS04065]) or (cysA [ECOLIN_RS13905] and cysW [ECOLIN_RS13910] and cysU [ECOLIN_RS13915] and sbp [ECOLIN_RS22565]) or (cysP [ECOLIN_RS13920] and cysA [ECOLIN_RS13905] and cysW [ECOLIN_RS13910] and cysU [ECOLIN_RS13915]) | -
FECRMtonex: Ferrichrome transport via ton system (extracellular) | Ferrichrome [extracellular space] + H+ [periplasm] -> Ferrichrome [periplasm] + H+ [cytosol] | several | - | tonB [ECOLIN_RS07560] and exbD [ECOLIN_RS17300] and exbB [ECOLIN_RS17305] and fhuA [ECOLIN_RS00840] | -
FECRMabcpp: Ferrichrome transport via ABC system (periplasm) | Ferrichrome [periplasm] + ATP [cytosol] + H2O [cytosol] -> Ferrichrome [cytosol] + ADP [cytosol] + H+ [cytosol] + Phosphate [cytosol] | several | 3.6.3.34 | fhuB [ECOLIN_RS00855] and fhuD [ECOLIN_RS00850] and fhuC [ECOLIN_RS00845] | -
ARBTNtonex: Aerobactin transport via ton system (extracellular) | Aerobactin [extracellular space] + H+ [periplasm] -> Aerobactin [periplasm] + H+ [cytosol] | several | - | - | -
ARBTNabcpp: Aerobactin transport via ABC system (periplasm) | Aerobactin [periplasm] + ATP [cytosol] + H2O [cytosol] -> ADP [cytosol] + Aerobactin [cytosol] + H+ [cytosol] + Phosphate [cytosol] | several | - | fhuC [ECOLIN_RS00845] and fhuB [ECOLIN_RS00855] and fhuD [ECOLIN_RS00850] | -
NI2tex: Nickel transport via diffusion (extracellular to periplasm) | Nickel [extracellular space] <-> Nickel [periplasm] | several | - | phoE [ECOLIN_RS01820] or ompF [ECOLIN_RS04920] or ompN [ECOLIN_RS08090] or ompC [ECOLIN_RS12935] | -
NI2uabcpp: Nickel transport via ABC system (uptake, periplasm) | Nickel [periplasm] + ATP [cytosol] + H2O [cytosol] -> Nickel [cytosol] + ADP [cytosol] + H+ [cytosol] + Phosphate [cytosol] | several | 3.6.3.24 | (nikE [ECOLIN_RS19890] and nikA [ECOLIN_RS19870] and nikD [ECOLIN_RS26480] and nikB [ECOLIN_RS19875] and nikC [ECOLIN_RS26485]) or mgtA [ECOLIN_RS24610] | -